Organism: Homo sapiens
Location: Endoplasmic reticulum membrane; Multi-pass membrane protein
General function: Involved in calcium channel activity
Specific function: Intracellular channel that mediates calcium release from the endoplasmic reticulum following stimulation by inositol 1,4,5- trisphosphate
Domains: MIR (PF02815), Ion_trans (PF00520), Ins145_P3_rec (PF08709), RIH_assoc (PF08454), RYDR_ITPR (PF01365)

## Associated metabolites
Calcium; Cyclic AMP; myo-Inositol 1,4,5-trisphosphate; Glycerol (PMID 17139284, 17016423, 10592235)

## Pathways
Acebutolol Action Pathway (SMP00296); Acrivastine H1-Antihistamine Action (SMP59881); Activation of PKC through G protein coupled receptor (SMP00749); Alcaftadine H1-Antihistamine Action (SMP62881); Alimemazine H1-Antihistamine Action (SMP59689); Alprenolol Action Pathway (SMP00297); Amiodarone Action Pathway (SMP00665); Amlodipine Action Pathway (SMP00376); Antazoline H1-Antihistamine Action (SMP57584); Arbutamine Action Pathway (SMP00664); Astemizole H1-Antihistamine Action (SMP59897); Atenolol Action Pathway (SMP00298); Azatadine H1-Antihistamine Action (SMP59865); Azelastine H1-Antihistamine Action (SMP60741); Bamipine H1-Antihistamine Action (SMP62882); Bepotastine H1-Antihistamine Action (SMP60058); Betahistine H1-Antihistamine Action (SMP60744); Betaxolol Action Pathway (SMP00299); Bevantolol Action Pathway (SMP00668); Bilastine H1-Antihistamine Action (SMP60170); Bisoprolol Action Pathway (SMP00300); Bopindolol Action Pathway (SMP00657); Bromodiphenhydramine H1-Antihistamine Action (SMP58813); Brompheniramine H1-Antihistamine Action (SMP57579); Buclizine H1-Antihistamine Action (SMP58964); Bupranolol Action Pathway (SMP00670); Carbinoxamine H1-Antihistamine Action (SMP58797); Carteolol Action Pathway (SMP00658); Carvedilol Action Pathway (SMP00367); Cetirizine H1-Antihistamine Action (SMP59058); Chlorcyclizine H1-Antihistamine Action (SMP58931); Chloropyramine H1-Antihistamine Action (SMP57585); Chlorphenamine H1-Antihistamine Action (SMP56661); Chlorphenoxamine H1-Antihistamine Action (SMP58903); Cinnarizine H1-Antihistamine Action (SMP59110); Clemastine H1-Antihistamine Action (SMP58891); Clocinizine H1-Antihistamine Action (SMP62788); Cyclizine H1-Antihistamine Action (SMP58923); Cyproheptadine H1-Antihistamine Action (SMP59694); Deptropine H1-Antihistamine Action (SMP62883); Desloratadine H1-Antihistamine Action (SMP60201); Dexbrompheniramine H1-Antihistamine Action (SMP57580); Dexchlorpheniramine H1-Antihistamine Action (SMP56811); Diltiazem Action Pathway (SMP00359); Dimetindene H1-Antihistamine Action (SMP57582); Diphenhydramine H1-Antihistamine Action (SMP58785); Diphenylpyraline H1-Antihistamine Action (SMP58908); Disopyramide Action Pathway (SMP00325); Dobutamine Action Pathway (SMP00662); Doxepin H1-Antihistamine Action (SMP59872); Doxylamine H1-Antihistamine Action (SMP58803); Ebastine H1-Antihistamine Action (SMP60204); Embramine H1-Antihistamine Action (SMP62622); Emedastine H1-Antihistamine Action (SMP61040); Epinastine H1-Antihistamine Action (SMP61191); Epinephrine Action Pathway (SMP00661); Esmolol Action Pathway (SMP00301); Felodipine Action Pathway (SMP00377); Fenethazine H1-Antihistamine Action (SMP59707); Fexofenadine H1-Antihistamine Action (SMP60218); Flecainide Action Pathway (SMP00331); Flunarizine H1-Antihistamine Action (SMP61047); Fosphenytoin (Antiarrhythmic) Action Pathway (SMP00326); Histamine H1 Receptor Activation (SMP63452); Histapyrrodine H1-Antihistamine Action (SMP58732); Homochlorcyclizine H1-Antihistamine Action (SMP62795); Hydroxyethylpromethazine H1-Antihistamine Action (SMP59710); Hydroxyzine H1-Antihistamine Action (SMP58936); Ibutilide Action Pathway (SMP00332); Isoprenaline Action Pathway (SMP00663); Isothipendyl H1-Antihistamine Action (SMP59716); Isradipine Action Pathway (SMP00378); Ketotifen H1-Antihistamine Action (SMP59868); Labetalol Action Pathway (SMP00368); Latrepirdine H1-Antihistamine Action (SMP62623); Levobunolol Action Pathway (SMP00666); Levocabastine H1-Antihistamine Action (SMP60224); Levocetirizine H1-Antihistamine Action (SMP59114); Lidocaine (Antiarrhythmic) Action Pathway (SMP00328); Loratadine H1-Antihistamine Action (SMP60195); Lysophosphatidic Acid LPA1 Signalling (SMP63746); Lysophosphatidic Acid LPA2 Signalling (SMP63753); Lysophosphatidic Acid LPA3 Signalling (SMP63755); Lysophosphatidic Acid LPA4 Signalling (SMP63756); Lysophosphatidic Acid LPA5 Signalling (SMP63757); Mebhydrolin H1-Antihistamine Action (SMP61052); Meclizine H1-Antihistamine Action (SMP58956); Mepyramine H1-Antihistamine Action (SMP57583); Mequitazine H1-Antihistamine Action (SMP59720); Methapyrilene H1-Antihistamine Action (SMP58741); Methdilazine H1-Antihistamine Action (SMP59730); Metipranolol Action Pathway (SMP00667); Metoprolol Action Pathway (SMP00302); Mexiletine Action Pathway (SMP00329); Mirtazapine H1-Antihistamine Action (SMP62885); Mizolastine H1-Antihistamine Action (SMP60230); Muscle/Heart Contraction (SMP00588); Nadolol Action Pathway (SMP00303); Nebivolol Action Pathway (SMP00366); Nifedipine Action Pathway (SMP00379); Nimodipine Action Pathway (SMP00380); Nisoldipine Action Pathway (SMP00381); Nitrendipine Action Pathway (SMP00382); Olopatadine H1-Antihistamine Action (SMP60740); Orphenadrine H1-Antihistamine Action (SMP58808); Oxatomide H1-Antihistamine Action (SMP59044); Oxomemazine H1-Antihistamine Action (SMP59738); Oxprenolol Action Pathway (SMP00304); Penbutolol Action Pathway (SMP00305); Phenbenzamine H1-Antihistamine Action (SMP59702); Phenindamine H1-Antihistamine Action (SMP61190); Pheniramine H1-Antihistamine Action (SMP56662); Phenyltoloxamine H1-Antihistamine Action (SMP58916); Phenytoin (Antiarrhythmic) Action Pathway (SMP00327); Pimethixene H1-Antihistamine Action (SMP62886); Pindolol Action Pathway (SMP00306); Practolol Action Pathway (SMP00669); Procainamide (Antiarrhythmic) Action Pathway (SMP00324); Promethazine H1-Antihistamine Action (SMP59211); Propiomazine H1-Antihistamine Action (SMP62625); Propranolol Action Pathway (SMP00307); Pyrrobutamine H1-Antihistamine Action (SMP62887); Quetiapine H1-Antihistamine Action (SMP62884); Quifenadine H1-Antihistamine Action (SMP60743); Quinidine Action Pathway (SMP00323); Rupatadine H1-Antihistamine Action (SMP60235); Sotalol Action Pathway (SMP00660); Talastine H1-Antihistamine Action (SMP57586); Temelastine H1-Antihistamine Action (SMP62880); Terfenadine H1-Antihistamine Action (SMP60208); Thenalidine H1-Antihistamine Action (SMP62894); Thenyldiamine H1-Antihistamine Action (SMP62624); Thiazinamium H1-Antihistamine Action (SMP60742); Thonzylamine H1-Antihistamine Action (SMP58769); Timolol Action Pathway (SMP00659); Tocainide Action Pathway (SMP00330); Tolpropamine H1-Antihistamine Action (SMP62621); Tripelennamine H1-Antihistamine Action (SMP57587); Triprolidine H1-Antihistamine Action (SMP57581); Tritoqualine H1-Antihistamine Action (SMP62895); Verapamil Action Pathway (SMP00375)

## Gene Ontology
Component: membrane; endoplasmic reticulum; intracellular membrane-bounded organelle; membrane-bounded organelle; organelle; cell part
Function: inositol 1,4,5-trisphosphate-sensitive calcium-release channel activity; transmembrane transporter activity; substrate-specific transmembrane transporter activity; ion transmembrane transporter activity; intracellular ligand-gated ion channel activity; ion channel activity; cation channel activity; calcium channel activity; ligand-gated ion channel activity; transporter activity
Process: establishment of localization; transport; calcium ion transport; ion transport; cation transport; transmembrane transport; di-, tri-valent inorganic cation transport; divalent metal ion transport

## References
PMID 19159218, PMID 18669648, PMID 19690332, PMID 18691976, PMID 17081983, PMID 19007248, PMID 16990611, PMID 7945203, PMID 7852357, PMID 7500840, PMID 8648241, PMID 12032348, PMID 14685260, PMID 15652484, PMID 17590087

Protein: Inositol 1,4,5-trisphosphate receptor type 1 (gene ITPR1, UniProt Q14643, HMDBP02849, locus 3p26.1); also called IP3 receptor isoform 1, IP3R 1, InsP3R1, Type 1 InsP3 receptor, Type 1 inositol 1,4,5-trisphosphate receptor